A biochemical reaction

[Equation]
ATP + 1-Diphosinositol pentakisphosphate <=> ADP + 1D-myo-Inositol 1,5-bis(diphosphate) 2,3,4,6-tetrakisphosphate

[Compounds]
- ATP (C00002, C10H16N5O13P3)
- ADP (C00008, C10H15N5O10P2)
- 1-Diphosinositol pentakisphosphate (C11174, C6H19O27P7)
- 1D-myo-Inositol 1,5-bis(diphosphate) 2,3,4,6-tetrakisphosphate (C20690, C6H20O30P8)

[Substrate-product pairs]
- ATP / ADP (RC00002)
- 1-Diphosinositol pentakisphosphate / 1D-myo-Inositol 1,5-bis(diphosphate) 2,3,4,6-tetrakisphosphate (RC00002)

[Pathways]
- Inositol phosphate metabolism (map00562)
- Metabolic pathways (map01100)

The reaction described above: ATP:1D-myo-inositol 1-diphosphate 2,3,4,5,6-pentakisphosphate 5-phosphotransferase
KEGG reaction R10548

[Enzymes]
- inositol-hexakisphosphate 5-kinase (EC 2.7.4.21)

[Orthologs]
- inositol-hexakisphosphate 5-kinase (IP6K, IHPK, K07756): human IP6K3, IP6K2, IP6K1; budding yeast KCS1

[Cross-references]
- RHEA: 37470
